Caption: The biosynthetic pathway of EPS produced by LAB. Note: (A) Wzx/Wzy-dependent pathway. (B) ABC transporter-dependent pathway. (C) Synthase-dependent pathway. (D) Extracellular synthesis pathway
Paper: Biological Activity of Lactic Acid Bacteria Exopolysaccharides and Their Applications in the Food and Pharmaceutical Industries. Shengnan Liang, et al. Foods. 2024 Jun;13(11). PMC11172363, F1
Pathway figure: Biosynthetic pathway of EPS produced by LAB
